Complex Metabolic Network Confers Immunosuppressive Functions to Myeloid-Derived Suppressor Cells (MDSCs) within the Tumour Microenvironment
A Complex Metabolic Network Confers Immunosuppressive Functions to Myeloid-Derived Suppressor Cells (MDSCs) within the Tumour Microenvironment. Francesca Hofer, et al. Cells. 2021 Oct;10(10):2700. PMC8534848, F2

Metabolic conversion of amino acids contributes to the immunosuppressive role of MDSCs. l-arginine (l-Arg) is converted into urea and l-ornithine (l-Orn) by arginase-1 (Arg1), and into l-Citrulline (l-Cit) and nitric oxide (NO) by inducible nitric oxide synthase (iNOS). l-Orn is further metabolized by ornithine decarboxylase (ODC) into polyamine (PUT, putrescine; SPD, spermidine; SPN, spermine). SPD promotes the phosphorylation of indoleamine 2,3-dioxygenase 1 (IDO1) through the activation of the Src kinase. Once phosphorylated, IDO1 recruits Src homology region 2 domain-containing phosphatase (SHPs) and phosphoinositide 3-kinase (PI3K), triggering the non-canonical NF-kb pathway and anchoring IDO1 to the early endosome (EE), respectively. SHP binding induces the phosphorylation of Inhibitory-κB Kinase α (IKKα) and nuclear translocation of p52-RelB complex, which stimulate the transcription of genes encoding for IDO1 and transforming growth factor beta 1 (TGFβ), creating a positive feedback loop. On the contrary, interleukin (IL)-6 presence upregulates suppressor of cytokine signaling 3 (SOCS3), which in turn recruits E3 ubiquitin ligase (E3) and drives IDO1 to proteasome degradation. Moreover, IDO1 degrades l-tryptophan (l-Trp) and produces l-kynurenine (l-Kyn), an agonist of the aryl hydrocarbon receptor (AhR), leading to Ido1 upregulation and regulatory T cells (Treg) expansion. Trp deprivation by IDO1 activates nonderepressible-2 kinase (GCN2), causing the downregulation of T-cell receptor ζ-chain and inhibition of the conversion of Treg in T helper type 17 (Th17) cells. IDO1 also acts as nitrite reductase to generate NO in anaerobic conditions and can be secreted in extracellular vesicles (EVs). l-Cysteine (l-Cys) is imported by Cystine/glutamate antiporter xCT (xCT) in the cytosol of MDSCs, where it accumulates due to the lack of alanine-serinecysteine (ASC) transporter. l-Glutamine (l-Gln) participates to nucleotide, glutathione (GSH), amino acid, fatty acid (FA) synthesis, and glutaminolysis, supporting MDSC maturation and immunosuppression activity. TME, tumor-microenvironment; CAT, cationic amino acid transporters; RNS, reactive nitrogen species; ITIM1-2, immunoreceptor tyrosine-based inhibitory motifs 1-2; TCA, tricarboxylic acid cycle; CP, compound.

Text mining of the figure suggests these Homo sapiens genes: RELB, IDO1, TGFB1, SOCS3, SRC, SPN, CAT, AHR
Text mining of the figure suggests these Mus musculus genes: Tme, Relb, Ido1, Tgfb1, Socs3, Src, Spn, fa, Cat, Ahr
